# glutamate / aspartate : H+ symporter GltP (Proton glutamate symport protein, gltP, UniProt P21345)

Organism: Escherichia coli K-12

## Transport
L-Aspartic acid: Periplasmic Space => Cytosol; 2 Hydrogen Ion: Periplasmic Space => Cytosol; transporter in Inner Membrane

## Function
Involved in sodium:dicarboxylate symporter activity. This carrier protein is part of the Na(+)-independent, binding-protein-independent glutamate-aspartate transport system.